The mechanism of moderate mechanical stress on chondrocytes
Mechanical stress protects against osteoarthritis via regulation of the AMPK/NF‐κB signaling pathway. Yue Yang, et al. J Cell Physiol. 2019 Jun;234(6):9156-9167. PMC6587477, F8

The mechanism of moderate mechanical stress on chondrocytes. Moderate mechanical stress could change the intracellular AMP/ATP ratio and cause Ca2+ influx, which activates the AMPK pathway. The activation of AMPK could reduce the level of ROS, which inhibits the nuclear translocation of NF‐κB p65 and, possibly, decrease the content of MMP‐13. AMPK: AMP‐activated protein kinase; AMP: adenosine monophosphate; ATP: adenosine triphosphate; MMP‐13: matrix metalloproteinase‐13; NF‐κB: nuclear factor‐κB; ROS: reactive oxygen species [Color figure can be viewed at wileyonlinelibrary.com]

Candidate Homo sapiens genes, from OCR of the figure and alias matching: MMP13, APRT, MFAP1, GDNF, PLAU, MMP1, NFKB1, RELA, RELB, REL, NFKB2
